A compound

Properties
* Formula: C18H32O4
* Exact mass: 312.2301
* Mol weight: 312.44

Reactions
* 18-Oxooleate <=> this compound (R09458, EC 1.2.-.-)

Pathways
* Cutin, suberine and wax biosynthesis (map00073)

This compound is Octadec-9-ene-1,18-dioic-acid.
KEGG compound C19618

Cross-references
* PubChem: 135626106
* ChEBI: 176959
